RPL14 (Homo sapiens): relations recorded in Recon X
Pathway Commons derived these pairs by rule from the database's reactions. Any PMIDs belong to those reactions, and may not test the pair.

RPL14 catalyses a step that follows the step catalysed by ACOT6 [PMID 9153233, 10092594, 10479480, 10578051, 16103133, 16940157]; ACSL1 [PMID 10479480, 15292367]; BAAT [PMID 9153233, 10092594, 10479480, 10578051, 16103133, 16940157].
RPL14 catalyses a step that precedes the step catalysed by ACOT6 [PMID 9153233, 10092594, 10479480, 10578051, 16103133, 16940157]; ACSL1 [PMID 10479480, 15292367]; BAAT [PMID 9153233, 10092594, 10479480, 10578051, 16103133, 16940157]; CPT1A [PMID 10479480]; CPT1B [PMID 10479480]; CPT1C [PMID 10479480]; CPT2 [PMID 10479480].
RPL14 controls consumption of icosanoyl-CoA [PMID 10479480].
RPL14 controls production of icosanoyl-CoA [PMID 10479480].